Relations of Homo sapiens PAPLN in Comparative Toxicogenomics Database, through Pathway Commons
This database curates links between chemicals and genes. Its gene-to-gene pairs are inferred by rule, often only because both genes are linked to the same chemical, so the cited papers may not show a direct effect.

PAPLN has its expression controlled by NOG [PMID 27188386].
PAPLN is affected by 4,4'-sulfonyldiphenol [PMID 31601247]; 5-aza-2'-deoxycytidine [PMID 23300844]; Aflatoxin B2 alpha [PMID 30157460]; CGP 52608 [PMID 28238834]; N(alpha)-methyl-L-tryptophan [PMID 31054353]; Resveratrol [PMID 23557933]; acrylamide [PMID 32763439]; aflatoxin B1 [PMID 30157460]; all-trans-retinoic acid [PMID 21934132]; aristolochic acid A [PMID 33212167]; benzo[a]pyrene [PMID 27901495, 30157460]; benzo[e]pyrene [PMID 30157460]; bis(2-ethylhexyl) phthalate [PMID 31163220]; bisphenol A [PMID 31601247]; cisplatin [PMID 20705681, 23300844]; dorsomorphin [PMID 27188386]; entinostat [PMID 26272509]; ethyl methanesulfonate [PMID 23649840]; ethylbenzene [PMID 26018793]; formaldehyde [PMID 23649840]; mercury dibromide [PMID 26272509, 27188386]; methapyrilene [PMID 30157460]; methyl methanesulfonate [PMID 23649840]; methylmercury chloride [PMID 28001369]; nickel atom [PMID 24768652, 25583101].
PAPLN is affected by p-chloromercuribenzoic acid [PMID 26272509, 27188386]; paclitaxel [PMID 20705681]; phenylmercury acetate [PMID 26272509, 27188386]; silicon dioxide [PMID 25895662]; toluene [PMID 26018793]; trichostatin A [PMID 24935251, 26272509, 27188386]; valproic acid [PMID 24383497, 28001369, 29154799]; xylene [PMID 26018793].
PAPLN is in a complex with RORA.